Ighg1: innate immunity interactions
Curated in InnateDB. Organism: Mus musculus.

- Tpt1 physically associates with Ighg1 (physical association). enzyme linked immunosorbent assay, PMID 22133880